Organism: Homo sapiens

Regulation collected from pathway and interaction resources:
1. APH1A (Gamma-secretase subunit APH-1A) activates [this gene product] [HINT, HPRD, SIGNOR, SPIKE, Wang; PMID 36272978, 12297508, 12471034, 16189514]
2. CSNK1D (Casein kinase I isoform delta) activates [this gene product] [HPRD, HPRD-phos, PhosphoPoint, PhosphoSite, SIGNOR, iPTMnet, phosphoELM; PMID 20068231, 8972483, 9558331, 9990034]
3. CSNK2A1 (Casein kinase II subunit alpha) activates [this gene product] [HPRD, HPRD-phos, PhosphoPoint, PhosphoSite, SIGNOR, iPTMnet, phosphoELM; PMID 20068231, 8972483, 9558331, 9990034]
4. CASP1 (Caspase-1) activates [this gene product] [HPRD, HPRD-phos, SIGNOR; PMID 10069390, 9219695, 9990034]
5. CASP3 (Caspase-3) activates [this gene product] [HPRD, HPRD-phos, SIGNOR; PMID 10069390, 9219695, 9990034]
6. CASP6 (Caspase-6) activates [this gene product] [HPRD, HPRD-phos, SIGNOR; PMID 10069390, 9219695, 9990034]
7. CASP7 (Caspase-7) activates [this gene product] [HPRD, HPRD-phos, SIGNOR; PMID 10069390, 9219695, 9990034]
8. CASP8 (Caspase-8) activates [this gene product] [HPRD, HPRD-phos, SIGNOR; PMID 10069390, 9219695, 9990034]
9. AURKA (Aurora kinase A) acts on [this gene product] [PhosphoSite; PMID 27293189, 8972483]
10. CSNK1A1 (Casein kinase I isoform alpha) acts on [this gene product] [HPRD, HPRD-phos, PhosphoPoint, PhosphoSite, SIGNOR, iPTMnet, phosphoELM; PMID 20068231, 8972483]
11. CSNK1E (Casein kinase I isoform epsilon) acts on [this gene product] [NetworKIN, PhosphoPoint, PhosphoSite; PMID 17570479, 8972483]
12. CSNK2A2 (Casein kinase II subunit alpha') acts on [this gene product] [HPRD, PhosphoPoint, PhosphoSite, phosphoELM; PMID 8972483, 9558331]
13. NCSTN (Nicastrin) activates [this gene product] [HINT, HPRD, SIGNOR, Wang; PMID 36272978, 10993067]
14. APH1B (Gamma-secretase subunit APH-1B) activates [this gene product] [HPRD, SIGNOR, SPIKE; PMID 12297508]
15. CSNK1A1L (Casein kinase I isoform alpha-like) acts on [this gene product] [PhosphoPoint, PhosphoSite; PMID 8972483]
16. CSNK1G1 (Casein kinase I isoform gamma-1) acts on [this gene product] [PhosphoPoint, PhosphoSite; PMID 8972483]
17. CSNK1G2 (Casein kinase I isoform gamma-2) acts on [this gene product] [HPRD, PhosphoPoint, PhosphoSite, phosphoELM; PMID 8972483]
18. CSNK1G3 (Casein kinase I isoform gamma-3) acts on [this gene product] [PhosphoPoint, PhosphoSite; PMID 8972483]
19. Signalling regulators without a cited paper, each acts on [this gene product]: ERBB4 [PhosphoPoint]; TTBK1, TTBK2, VRK1, VRK2, VRK3 [HPRD, PhosphoSite, phosphoELM]
20. Signalling regulators without a cited paper, each activates [this gene product]: ESR1 [Wang]
21. ESR1 (Estrogen receptor) induces transcription of [this gene product] [NTNU.Curated, PAZAR, SIGNOR, DoRothEA confidence D; PMID 14764652, 21984853]
22. JUN (Transcription factor Jun) induces transcription of [this gene product] [NTNU.Curated; PMID 12021387, 12403846]
23. MYC (Myc proto-oncogene protein) induces transcription of [this gene product] [DoRothEA-A, HTRI, HTRIdb, RegNetwork, TRED, DoRothEA confidence A; PMID 12695333, 18414489]
24. AR (Androgen receptor) regulates transcription of [this gene product] [HTRIdb; PMID 20610535]
25. EGR1 (Early growth response protein 1) represses transcription of [this gene product] [ExTRI, NTNU.Curated, PAZAR, RegNetwork, TRED, TRRUST, DoRothEA confidence A; PMID 14585504]
26. FOXP3 (Forkhead box protein P3) regulates transcription of [this gene product] [HTRIdb; PMID 20554955]
27. Small molecules without a cited paper, each acts on [this gene product]: 121513889 [CancerDrugsDB]
28. Phosphorylation at Ser7 by CSNK2A1 [HPRD, KEA, PhosphoSite, SIGNOR, phosphoELM; PMID 8972483]; CSNK1D [HPRD, KEA, PhosphoSite, SIGNOR, phosphoELM; PMID 8972483]; CSNK1A1 [HPRD, KEA, PhosphoSite, SIGNOR, phosphoELM; PMID 8972483]; CSNK1G2 [HPRD, KEA, PhosphoSite, phosphoELM; PMID 8972483]; CSNK2A2 [HPRD, KEA, PhosphoSite, phosphoELM; PMID 8972483]; CSNK1A1L [KEA; PMID 8972483]; CSNK1E [KEA; PMID 8972483]; CSNK1G1 [KEA; PMID 8972483]; CSNK1G3 [KEA; PMID 8972483]; TTBK2 [HPRD, PhosphoSite, phosphoELM]; TTBK1 [HPRD, PhosphoSite, phosphoELM]; VRK1 [HPRD, PhosphoSite, phosphoELM]; VRK2 [HPRD, PhosphoSite, phosphoELM]; VRK3 [HPRD, PhosphoSite, phosphoELM]
29. Phosphorylation at Ser9 by CSNK1E [KEA; PMID 17570479, 8972483]; CSNK2A1 [HPRD, KEA, PhosphoSite, SIGNOR, phosphoELM; PMID 8972483]; CSNK1D [HPRD, KEA, PhosphoSite, SIGNOR, phosphoELM; PMID 8972483]; CSNK1A1 [HPRD, KEA, PhosphoSite, SIGNOR, phosphoELM; PMID 8972483]; CSNK1G2 [HPRD, KEA, PhosphoSite, phosphoELM; PMID 8972483]; CSNK2A2 [HPRD, KEA, PhosphoSite, phosphoELM; PMID 8972483]; CSNK1A1L [KEA; PMID 8972483]; CSNK1G1 [KEA; PMID 8972483]; CSNK1G3 [KEA; PMID 8972483]; TTBK2 [HPRD, PhosphoSite, phosphoELM]; TTBK1 [HPRD, PhosphoSite, phosphoELM]; VRK1 [HPRD, PhosphoSite, phosphoELM]; VRK2 [HPRD, PhosphoSite, phosphoELM]; VRK3 [HPRD, PhosphoSite, phosphoELM]
30. Phosphorylation at Ser19 by CSNK2A1 [HPRD, KEA, PhosphoSite, SIGNOR, phosphoELM; PMID 20068231, 8972483]; CSNK1D [HPRD, KEA, PhosphoSite, SIGNOR, phosphoELM; PMID 20068231, 8972483]; CSNK1A1 [HPRD, KEA, PhosphoSite, SIGNOR, phosphoELM; PMID 20068231, 8972483]; CSNK1G2 [HPRD, KEA, PhosphoSite, phosphoELM; PMID 8972483]; CSNK2A2 [HPRD, KEA, PhosphoSite, phosphoELM; PMID 8972483]; CSNK1A1L [KEA; PMID 8972483]; CSNK1E [KEA; PMID 8972483]; CSNK1G1 [KEA; PMID 8972483]; CSNK1G3 [KEA; PMID 8972483]; AURKA [PhosphoSite]; TTBK2 [HPRD, PhosphoSite, phosphoELM]; TTBK1 [HPRD, PhosphoSite, phosphoELM]; VRK1 [HPRD, PhosphoSite, phosphoELM]; VRK2 [HPRD, PhosphoSite, phosphoELM]; VRK3 [HPRD, PhosphoSite, phosphoELM]
31. Cleavage at Asp326 by CASP3 [HPRD, SIGNOR; PMID 10069390, 9219695, 9990034]; CASP8 [HPRD, SIGNOR; PMID 10069390, 9219695, 9990034]; CASP1 [SIGNOR; PMID 10069390]; CASP6 [SIGNOR; PMID 10069390]; CASP7 [SIGNOR; PMID 10069390]
32. Phosphorylation at Ser327 by CSNK1D [HPRD, KEA, PhosphoSite, SIGNOR, phosphoELM; PMID 9558331, 9990034]; CSNK2A1 [SIGNOR; PMID 9558331]
33. Cleavage at Asp328 by CASP1 [HPRD; PMID 10069390, 9219695, 9990034]; CASP6 [HPRD; PMID 10069390, 9219695, 9990034]; CASP7 [HPRD; PMID 10069390, 9219695, 9990034]; CASP3 [HPRD; PMID 10069390, 9219695, 9990034]; CASP8 [HPRD; PMID 10069390]
34. Cleavage at Asp329 by CASP1 [HPRD, SIGNOR; PMID 10069390, 9219695, 9990034]; CASP6 [HPRD, SIGNOR; PMID 10069390, 9219695, 9990034]; CASP7 [HPRD, SIGNOR; PMID 10069390, 9219695, 9990034]; CASP3 [HPRD, SIGNOR; PMID 10069390, 9219695, 9990034]; CASP8 [HPRD, SIGNOR; PMID 10069390]
35. Phosphorylation at Ser329 by CSNK2A1 [HPRD, KEA; PMID 9558331, 9990034]; CSNK1D [HPRD, KEA; PMID 9558331, 9990034]
36. Phosphorylation at Ser330 by CSNK2A1 [HPRD, KEA, PhosphoSite, SIGNOR, phosphoELM; PMID 9558331, 9990034]; CSNK1D [HPRD, KEA, PhosphoSite, SIGNOR, phosphoELM; PMID 9558331, 9990034]
37. Phosphorylation at Ser334 by CSNK2A1 [HPRD, KEA; PMID 9558331]; CSNK1D [HPRD, KEA; PMID 9558331]; CSNK2A2 [KEA; PMID 9558331]
38. Phosphorylation at Ser335 by CSNK2A1 [HPRD, KEA, PhosphoSite, SIGNOR, phosphoELM; PMID 9558331]; CSNK1D [HPRD, KEA, PhosphoSite, SIGNOR, phosphoELM; PMID 9558331]; CSNK2A2 [HPRD, KEA, PhosphoSite, phosphoELM; PMID 9558331]
39. Binding partners, no direction known: APP [CancerCellMap, HINT, HPRD, IntAct, Lit-BM-17, MPPI; PMID 12011466, 10078972, 9223340, 32814053, 21163940]; BCL2L1 [HPRD, Lit-BM-17, SPIKE; PMID 10446169, 16189514]; CAPN1 [HPRD, Lit-BM-17, SPIKE; PMID 10677567, 9852298, 16189514]; CIB1 [HPRD, Lit-BM-17, MPPI, SPIKE; PMID 10366599]; CTNNB1 [HPRD, MPPI; PMID 10037471]; CTNND2 [HPRD, MPPI; PMID 10037471]; FHL2 [HPRD, Lit-BM-17, SPIKE; PMID 11001931, 16713569]; FLNA [HPRD, Lit-BM-17, SPIKE; PMID 9437013]; FLNB [HPRD, Lit-BM-17, SPIKE; PMID 9437013]; KCNIP3 [BioGRID, HPRD, SPIKE; PMID 11278424, 9771752, 16189514]; KCNIP4 [HPRD, Lit-BM-17; PMID 11847232]; PSEN1 [Lit-BM-17, Wang; PMID 12471034, 15474363, 21163940]; [this gene product] [MPPI, NetPath; PMID 9666482, 11518718]; PSENEN [HINT, HPRD, SPIKE, Wang; PMID 36272978, 12198112, 12639958, 16189514]; RAB11A [HPRD, SPIKE; PMID 10369872]; SRI [HPRD, SPIKE; PMID 10748169, 16189514]; UBQLN1 [DOMINO, HINT, HPRD, Lit-BM-17, SPIKE; PMID 11076969, 16813565, 17614368, 16713569]

Intercellular roles and location: cell surface, extracellular, intracellular, peripheral, receptor, transmembrane
SIGNOR pathways: Alzheimer
NetPath pathways: Notch
SignaLink pathways: Notch

Target: PSEN2
Identifier: P49810
Protein name: Presenilin-2